Reactions and enzymes of one metabolic pathway
1. Benzoylacetyl-CoA + CoA <=> Benzoyl-CoA + Acetyl-CoA
   enzyme:  (EC 2.3.1); acetyl-CoA C-acyltransferase (EC 2.3.1.16) [Homo sapiens HADHB, SCP2, ACAA1, ACAA2; Mus musculus Hadhb, Scp2, Acaa1a, Acaa1b, Acaa2; Saccharomyces cerevisiae S288C POT1; Escherichia coli K-12 fadA, fadI; Arabidopsis thaliana KAT1, PED1, KAT5; Bacillus subtilis subsp. subtilis str. 168 fadA]
   note: benzoyl acetyl-CoA thiolase; natural substrates
   ids: KEGG R05506; MetaCyc RXN-2006
2. (S)-3-hydroxy-3-phenylpropanoyl-CoA = trans-cinnamoyl-CoA + H2O
   enzyme: enoyl-CoA hydratase (EC 4.2.1.17) [Homo sapiens HADHA, ECHS1, EHHADH; Mus musculus Hadha, Echs1, Ehhadh; Escherichia coli K-12 fadB, fadJ, paaF; Arabidopsis thaliana AIM1, ECHIA, At4g16800, MFP2; Bacillus subtilis subsp. subtilis str. 168 fadB]
   note: natural substrates
   ids: MetaCyc RXN-2002
3. (S)-3-hydroxy-3-phenylpropanoyl-CoA + NAD+ = 3-oxo-3-phenylpropanoyl-CoA + NADH + H+
   enzyme: 3-hydroxyacyl-CoA dehydrogenase (EC 1.1.1.35) [Homo sapiens EHHADH, HSD17B10, HADH; Mus musculus Ehhadh, Hsd17b10, Hadh; Escherichia coli K-12 fadB, fadJ; Arabidopsis thaliana AIM1, MFP2; Bacillus subtilis subsp. subtilis str. 168 fadN]
   note: natural substrates
   ids: MetaCyc RXN-2003
Gene names in square brackets are Swiss-Prot proteins with that EC number.

Pathway: benzoyl-CoA biosynthesis (MetaCyc pathway; reactions matched in BKMS-react)